MZT1: pathway-derived functional interactions
Reactome functional interaction network. Organism: Homo sapiens.

- MZT1 is functionally linked, without direction, to [same complex, shared input] ACTR1A, AKAP9, ALMS1, CCP110, CDK1, CDK5RAP2, CEP131, CEP135, CEP152, CEP164, CEP192, CEP250, CEP290, CEP41, CEP43, CEP57, CEP63, CEP70, CEP72, CEP76, CEP78, CETN2, CKAP5, CLASP1, CNTRL, CPAP, CSNK1D, CSNK1E, DCTN1, DCTN2, DCTN3, DYNC1H1, DYNC1I2, DYNLL1, HAUS1, HAUS2, HAUS3, HAUS4, HAUS5, HAUS6, HAUS7, HAUS8, HSP90AA1, MAPRE1, NDE1, NEDD1, NEK2, NINL, NUMA1, ODF2, OFD1, PAFAH1B1, PCM1, PCNT, PLK1, PLK4, PPP2R1A, PRKACA, PRKAR2B, SDCCAG8, SFI1, SSNA1, TUBA1A, TUBA4A, TUBB, TUBB4A, TUBB4B, TUBG1, YWHAE, YWHAG.
- MZT1 is functionally linked, without direction, to [same complex] MZT2A, MZT2B, NME7, TUBG2, TUBGCP2, TUBGCP3, TUBGCP4, TUBGCP5, TUBGCP6.